Cucurbitadienol (cpd21062) in ModelSEED biochemistry

formula C30H50O, charge 0, mass 426.0; SMILES CC(C)=CCC[C@@H](C)[C@H]1CC[C@@]2(C)[C@@H]3CC=C4[C@@H](CC[C@H](O)C4(C)C)[C@]3(C)CC[C@]12C; InChIKey WSPRAEIJBDUDRX-FBJXRMALSA-N

Synonyms: (1S,4S)-9beta,10,14-trimethyl-4,9-cyclo-9,10-secocholesta-5,24-dien-1-ol; (1S,4S,9beta)-9,10,14-trimethyl-4,9-cyclo-9,10-secocholesta-5,24-dien-1-ol; 10alpha-cucurbita-5,24-diene-3beta-ol; cucurbita-5,24-dien-3-ol

KEGG C19819; MetaCyc CPD-11541; ChEBI 62456

Formed in:
- Squalene 2,3-oxide => Cucurbitadienol (rxn16534, EC 5.4.99.33)
Consumed in:
- 2 O2 + 2 Reduced flavin + Cucurbitadienol <=> 3 H2O + 2 H+ + 2 Flavin + 11-oxocucurbitadienol (rxn46256, EC 1.14.14.71)
- O2 + Reduced flavin + Cucurbitadienol <=> H2O + H+ + Flavin + 11-hydroxycucurbitadienol (rxn46930)
- 2 O2 + Cucurbitadienol + 2 reduced [NADPH--hemoprotein reductase] <=> 3 H2O + 2 H+ + 11-oxocucurbitadienol + 2 oxidized [NADPH--hemoprotein reductase] (rxn53912)
- O2 + Cucurbitadienol + reduced [NADPH--hemoprotein reductase] <=> H2O + H+ + 11-hydroxycucurbitadienol + oxidized [NADPH--hemoprotein reductase] (rxn53913)